Target: SPTLC3
Organism: Homo sapiens
Identifier: Q9NUV7
Protein name: Serine palmitoyltransferase 3

Regulation collected from pathway and interaction resources:
1. AR (Androgen receptor) regulates transcription of SPTLC3 [HTRIdb; PMID 20610535]

Intercellular roles and location: intracellular, receptor, transmembrane